Pathway figure: The signaling pathway showing the possible role for cyclic-AMP responsive element binding (CREB) protein and CREB-binding protein (CBP) in the epigenetic regulation of gene expression
Paper: Epigenetics—Beyond the Genome in Alcoholism. Bela G. Starkman, et al. Alcohol Res. 2012;34(3):293-305. PMC3860414, F3

Caption: A schematic representation of the signaling pathway showing the possible role for cyclic-AMP responsive element binding (CREB) protein and CREB-binding protein (CBP) in the epigenetic regulation of gene expression. CREB is activated after its phosphorylation (pCREB) by different protein kinases, which further recruits CBP to bind to the DNA. CBP also has intrinsic histone acetyltransferase (HAT) activity by which it increases histone aceylation and relaxes the chromatin, which in turn makes the DNA more accessible to the transcriptional machinery and thereby facilitates gene transcription.
